# C-X-C motif chemokine 13 (gene CXCL13, UniProt O43927, HMDBP07645, locus 4q21); also called Angie, B cell-attracting chemokine 1, B lymphocyte chemoattractant, BCA-1, CXC chemokine BLC, Small-inducible cytokine B13

Organism: Homo sapiens
Location: Secreted
General function: Involved in cytokine activity
Specific function: Chemotactic for B-lymphocytes but not for T-lymphocytes, monocytes and neutrophils. Does not induce calcium release in B- lymphocytes. Binds to BLR1/CXCR5
Domains: IL8 (PF00048)

## Associated metabolites
Calcium

## Gene Ontology
Component: extracellular region
Function: chemokine activity; cytokine activity; binding; receptor binding; protein binding
Process: immune system process; immune response

## References
PMID 15489334, PMID 9486651, PMID 9463416